uridine 2'-phosphate(2-) (Homo sapiens): relations recorded in HumanCyc
Pathway Commons derived these pairs by rule from the database's reactions. Any PMIDs belong to those reactions, and may not test the pair.

uridine 2'-phosphate(2-) is produced from 2',3'-cyclic UMP(1-).